iLB1027_lipid: Glycolysis/Gluconeogenesis/Entner-Doudoroff pathway
Organism: Phaeodactylum tricornutum CCAP 1055/1
27 reactions and 40 genes.

- D-Glucose 1-phosphate ⇌ D-Glucose 6-phosphate in the cytosol. Phosphoglucomutase (EC 5.4.2.2, 5.4.2.8, 5.4.2.5), encoded by PHATRDRAFT_16571.
- D-Glucose 6-phosphate ⇌ D-Fructose 6-phosphate in the cytosol. Glucose-6-phosphate isomerase (EC 5.3.1.9), encoded by GPI_1 [PHATRDRAFT_23924] or PHATRDRAFT_16722.
- ATP + D-Fructose 6-phosphate → ADP + D-Fructose 1,6-bisphosphate + H+ in the cytosol. Phosphofructokinase (EC 2.7.1.11), encoded by PFK_1 [Phatr3_EG00092] or PHATRDRAFT_14284 or PHATRDRAFT_55126 or PFK_2 [Phatr3_EG02209].
- D-Fructose 1,6-bisphosphate + H2O → D-Fructose 6-phosphate + Phosphate in the cytosol. Fructose-bisphosphatase (EC 3.1.3.11), encoded by FBP [PHATRDRAFT_23247].
- D-Fructose 6-phosphate + Diphosphate ⇌ D-Fructose 1,6-bisphosphate + H+ + Phosphate in the cytosol. Phosphofructokinase (ppi-dependent (EC 2.7.1.90), encoded by PHATRDRAFT_55126.
- D-Fructose 1,6-bisphosphate ⇌ Dihydroxyacetone phosphate + Glyceraldehyde 3-phosphate in the cytosol. Fructose-bisphosphate aldolase (EC 4.1.2.13), encoded by Fba4 [PHATRDRAFT_42447] or Fba3 [PHATRDRAFT_29014].
- Dihydroxyacetone phosphate ⇌ Glyceraldehyde 3-phosphate in the cytosol. Triose-phosphate isomerase (EC 5.3.1.1), encoded by TIM_1 [PHATRDRAFT_54738].
- Glyceraldehyde 3-phosphate + NAD+ + Phosphate ⇌ 3-Phospho-D-glyceroyl phosphate + H+ + NADH in the cytosol. Glyceraldehyde-3-phosphate dehydrogenase (EC 1.2.1.12, 1.2.1.59), encoded by GapC2a [PHATRDRAFT_51128] or PHATRDRAFT_29456 or GAPDH_3 [PHATRDRAFT_23598].
- 3-Phospho-D-glycerate + ATP ⇌ 3-Phospho-D-glyceroyl phosphate + ADP in the cytosol. Phosphoglycerate kinase (EC 2.7.2.3), encoded by PHATRDRAFT_14792.
- D-Glucose 1-phosphate ⇌ D-Glucose 6-phosphate in the chloroplast. Phosphoglucomutase, chloroplast, encoded by PHATRDRAFT_32708 or Phatr3_EG02240.
- D-Glucose 6-phosphate ⇌ D-Fructose 6-phosphate in the chloroplast. Glucose-6-phosphate isomerase, chloroplast (EC 5.3.1.9), encoded by GPI_3 [Phatr3_EG02208].
- ADP + H+ + Phosphoenolpyruvate → ATP + Pyruvate in the cytosol. Pyruvate kinase (EC 2.7.1.40), encoded by PK2 [PHATRDRAFT_49098] or PHATRDRAFT_54998 or PK4a [PHATRDRAFT_45997] or PHATRDRAFT_46001.
- H2O + Phosphoenolpyruvate ⇌ D-Glycerate 2-phosphate in the chloroplast. Enolase, chloroplast (EC 4.2.1.11), encoded by PHATRDRAFT_41515.
- 3-Phospho-D-glycerate ⇌ D-Glycerate 2-phosphate in the chloroplast. Phosphoglycerate mutase, chloroplast, encoded by PHATRDRAFT_17086 or PHATRDRAFT_5629 or PHATRDRAFT_51404.
- Alpha-D-Ribose 1-phosphate ⇌ Alpha-D-Ribose 5-phosphate in the chloroplast. Phosphopentosemutase (EC 5.4.2.7, 5.4.2.2), encoded by PHATRDRAFT_32708 or Phatr3_EG02240.
- ATP + D-Glucose → ADP + D-Glucose 6-phosphate + H+ in the cytosol. Hexokinase (D-glucose:ATP) (EC 2.7.1.1, 2.7.1.2), encoded by PHATRDRAFT_15495.
- ADP + H+ + Phosphoenolpyruvate → ATP + Pyruvate in the chloroplast. Pyruvate kinase, chloroplast (EC 2.7.1.40), encoded by PK1 [PHATRDRAFT_22404].
- 6-Phospho-D-gluconate ⇌ 2-Dehydro-3-deoxy-D-gluconate 6-phosphate + H2O in the mitochondria. 6-phospho-d-gluconate hydro-lyase (EC 4.2.1.12), encoded by PHATRDRAFT_20547.
- 2-Dehydro-3-deoxy-D-gluconate 6-phosphate ⇌ Glyceraldehyde 3-phosphate + Pyruvate in the mitochondria. 3-deoxyphosphogluconate aldolase (EC 4.1.2.14, 4.1.2.55), encoded by PHATRDRAFT_34120.
- Glyceraldehyde 3-phosphate + NAD+ + Phosphate ⇌ 3-Phospho-D-glyceroyl phosphate + H+ + NADH in the mitochondria. Glyceraldehyde 3-phosphate dehydrogenase (NAD), mitochondria (EC 1.2.1.12, 1.2.1.59), encoded by GapC4 [PHATRDRAFT_32747] or TPI/GapC3 [PHATRDRAFT_25308].
- 3-Phospho-D-glyceroyl phosphate + ADP ⇌ 3-Phospho-D-glycerate + ATP in the mitochondria. Phosphoglycerate kinase, mitochondrial (EC 2.7.2.3), encoded by PGK [PHATRDRAFT_48983].
- 3-Phospho-D-glycerate ⇌ D-Glycerate 2-phosphate in the mitochondria. Phosphoglycerate mutase, mitochondria (EC 5.4.2.1, 5.4.2.11, 5.4.2.12), encoded by PGAM_6 [PHATRDRAFT_33839] or PHATRDRAFT_41063.
- D-Glycerate 2-phosphate ⇌ H2O + Phosphoenolpyruvate in the mitochondria. Enolase, mitochondria (EC 4.2.1.11), encoded by PHATRDRAFT_draft1572.
- ADP + H+ + Phosphoenolpyruvate → ATP + Pyruvate in the mitochondria. Pyruvate kinase, mitochondrial (EC 2.7.1.40), encoded by PHATRDRAFT_55079 or PHATRDRAFT_22913.
- Glyceraldehyde 3-phosphate ⇌ Dihydroxyacetone phosphate in the mitochondria. Triose-phosphate isomerase mitochondria (EC 5.3.1.1), encoded by TPI/GapC3 [PHATRDRAFT_25308].
- D-Glycerate 2-phosphate ⇌ 3-Phospho-D-glycerate in the cytosol. Phosphoglycerate mutase (EC 5.4.2.1, 5.4.2.11, 5.4.2.12), encoded by PHATRDRAFT_8982.
- D-Glucose 1-phosphate + UDPglucose → Beta-1,3-glucan + H+ + UDP in the cytosol. Beta-1,3-glycan synthesis, encoded by PHATRDRAFT_9617.